# 3,7-Didehydrojasmonate
KEGG compound C23139
Also called: 2-(3-Oxo-2-pent-2-enylcyclopenten-1-yl)acetic acid

Properties:
Formula: C12H16O3
Exact mass: 208.1099
Mol weight: 208.25

Reactions:
iso-12-OPDA <=> 3,7-Didehydrojasmonate (R13647)
3,7-Didehydrojasmonate <=> Jasmone + CO2 (R13648)

Pathways:
alpha-Linolenic acid metabolism (map00592)
Biosynthesis of secondary metabolites (map01110)
